methylarsine oxide
Rattus norvegicus, Comparative Toxicogenomics Database, MeSH C080197

Methylarsine oxide results in decreased expression of mRNA:
- Acaca, Acsl3, Actg1, Aldoa, Asns, Atp1a3, Aurka, B3gnt3, Bard1, Bdh1, Bhlhe40, Blm, Brca1, Brca2, Brip1, Bub1, Bub1b, C1galt1, Cacna1a, Cacna2d2, Calr, Ccna2, Ccnb1, Ccnd2, Ccne1, Ccne2, Ccng2, Cdc14a, Cdc20, Cdc25b, Cdc25c, Cdc45, Cdc6, Cdc7, Cdh2, Cdk1, Cdk2, Cdkn1b, Cdkn2c, Chek2, Cks1b, Cks2, Cnot6l, Cpt1b, Cry1, Ctps1, Dbf4, Dbi, Dck, Dhcr24, Dhcr7, Dhodh, E2f2, Eme1, Eno1, Enpp3, Espl1, Exosc8, Fabp5, Fads2, Fancd2, Fbxo5, Fdft1, Fgfr1, Flna, Foxm1, Fzr1, Gad1, Gadd45a, Galnt14, Galnt18, Galnt9, Gatm, Gcat, Glul, Gnas, Gng12, Got1, Gpi, Gpt2, Gtse1, Hes1, Hmgb1, Hmgcs1, Idh2, Itgb1, Itgb5, Itpr1, Jun, Jup, Kcna2, Kcnk10, Kif22, Lamb3, Lin54, Lin9, Lpl, Lsm2, Mad2l1, Map3k1, Map3k13, Map3k5, Map4k4, Mapk8, Mcm7, Mecom, Mir16-2, Mir708, Msmo1, Mthfd1l, Mthfd2, Mybl2, Myc, Neurod1, Nfkb2, Nr4a1, Nsdhl, Nudt2, Ogt, Oxct1, Pabpc1, Pabpc4, Pcna, Pdgfa, Pdha1, Pdk1, Per3, Pfkfb3, Pfkl, Pfkp, Pgam1, Pgk1, Pkm, Pkmyt1, Plk1, Pola1, Pold3, Pole, Ppard, Ppm1d, Prkacb, Psat1, Psph, Pten, Pttg1, Rad21, Rad51c, Rad54l, Ran, Rasgrp3 (PMID 35314868)
- Ret, Rev3l, Rfx6, Rorc, Rpia, Rps6ka5, Rps6ka6, Rras2, Rrm1, Rrm2, Ryr2, Sgo1, Shmt1, Skp2, Slc16a1, Slc25a5, Slc2a1, Slc7a5, Slc8a2, Sqle, St3gal1, St6gal1, Stmn1, Tdg, Tent4a, Tnfaip3, Tpi1, Ttk, Ube2t, Uck2, Usp1, Vdac1, Xpo1, Xrcc2, Xxylt1 (PMID 35314868)

Methylarsine oxide results in increased expression of mRNA:
- Mir22, Mir29a, Mir455 (PMID 35314868)

Interactions in context:
- MIR29A mRNA affects the susceptibility to methylarsine oxide (PMID 35314868)

Effects on cell and tissue processes:
- methylarsine oxide results in increased negative regulation of insulin secretion involved in cellular response to glucose stimulus, in Insulin-Secreting Cells, Cell Line, Tumor (PMID 35314868)
- methylarsine oxide results in increased post-transcriptional regulation of gene expression, in Insulin-Secreting Cells, Cell Line, Tumor (PMID 35314868)
- [methylarsine oxide results in increased post-transcriptional regulation of gene expression] which results in decreased expression of ATP1A3 mRNA, in Insulin-Secreting Cells, Cell Line, Tumor (PMID 35314868)
- [methylarsine oxide results in increased post-transcriptional regulation of gene expression] which results in decreased expression of CACNA2D2 mRNA, in Insulin-Secreting Cells, Cell Line, Tumor (PMID 35314868)
- [methylarsine oxide results in increased post-transcriptional regulation of gene expression] which results in decreased expression of MAPK8 mRNA, in Insulin-Secreting Cells, Cell Line, Tumor (PMID 35314868)
- [methylarsine oxide results in increased post-transcriptional regulation of gene expression] which results in decreased expression of SLC2A1 mRNA, in Insulin-Secreting Cells, Cell Line, Tumor (PMID 35314868)
